Pathway figure: Glucose metabolism in vascular smooth muscle cells (VSMCs)
Paper: Reprogrammed glucose metabolism in vascular smooth muscle cells and its implications for vascular diseases. Qian Ma, et al. Pharmacol Res. 2025 Nov;221(NA). PMC13277799, F1
Candidate Homo sapiens genes, from OCR of the figure and alias matching: OGA, GPI, G6PD, PGLS, PGD, RPE, PFKFB3, TKT, F2, ALDOA, GAPDH, ENO1, OGT, LDHA, LDHB

Caption: The glucose metabolism in vascular smooth muscle cells (VSMCs). Schematic overview of the glucose metabolic pathways and their known metabolic enzymes in VSMCs. GLUT, glucose transporter; HK, hexokinase; GPI, glucose-6-phosphate isomerase; G6P, glucose-6-phosphate; PFK1, 6-phosphofructo-1 kinase; F6P, fructose-6-phosphate; F1,6BP, fructose-2,6-bisphosphate; F2,6BP, fructose-2,6-bisphosphate; PFKFB3, 6-phosphofructo-2-kinase/fructose-2,6-bisphosphatase isoform 3; ALDOA, aldolase A; PGAM, phosphoglycerate mutase; ENO1/2, enolase 1/2; GAPDH, glyceraldehyde-3-phosphate dehydrogenase; PGK, phosphoglycerate kinase; LDHA/B, lactate dehydrogenase subunit A/B; PEP, phosphoenolpyruvate; PKM1/2, pyruvate kinase muscle isozyme 1/2; PDK, pyruvate dehydrogenase kinase; PDH, pyruvate dehydrogenase; TCA, tricarboxylic acid; NADPH, nicotinamide adenine dinucleotide phosphate; GFAT, glutamine fructose-6-phosphate aminotransferase; GNA, glucosamine 6-phosphate N-acetyltransferase; AGM/PGM, phosphoglucomutase; UAP, UDP-N-acetylhexosamine pyrophosphorylase; UTP, uridine triphosphate; OGA, O-GlcNAcase; OGT, O-GlcNAc transferase; UDP-GlcNAc, uridine diphosphate N-acetylglucosamine; O-GlcNAc, O-linked N-acetylglucosamine; G6PD, glucose-6-phosphate dehydrogenase; PGLS, 6-phosphogluconolactonase; PGD, 6-phosphogluconate dehydrogenase; RPE, ribulose 5-phosphate epimerase; RPI, ribose 5-phosphate isomerase; TKT, transketolase
